Organism: Homo sapiens
Category: Metabolic

Summary:
Metabolites of Naldemedine are predicted with biotransformer.

Proteins:
Cytochrome P450 3A4 (CYP3A4, P08684)

Compounds and other labels in the diagram:
Liver

References:
PMID 35536252

Pathway: Naldemedine Predicted Metabolism Pathway new (PW176098)